Polyamine salvage

Organism: Cryptosporidium parvum Iowa II
Source: Library of Apicomplexan Metabolic Pathways (LAMP)

Enzymes:
- N1-acetylpolyamine oxidase; EC Number: 1.5.3.13; Gene id: cgd7_270
- Diamine N-acetyltransferase (spermidine/spermine N1-acetyltransferase); EC Number: 2.3.1.57; Gene id: cgd4_4000

A metabolic capability which is present in Plasmodium falciparum and absent in Coccidia including Cryptosporidia is the synthesis of polyamines such as spermine and spermidine. This has been incorporated with methionine metabolism in MPMP (methionine and polyamine metabolism). The genes coding for the enzymes ornithine decarboxylase, arginine decarboxylase and spermine/spermidine synthase are absent in the genomes of Cryptosporidia. Polyamine oxidase and spermine/spermidine N-acetyltransferase (SSAT) enzymes are present in Cryptosporidia genomes as in other Coccidia. The activities of arginine decarboxylase, spermine N-acetyltransferase and spermidine N-acetyltransferase were detected in Cryptosporidium parvum extracts although ornithine decarboxylase was not experimentally detected [1, 2]. This suggests the occurrence of back conversion of putrescine from spermine salvaged from host. Although arginine decarboxylase activity was detected and the bacterial pathway for putrescine synthesis from arginine is suggested to be present [1], this metabolic capability was not added to this pathway as the genes coding for both of the enzymes of this branch of pathway, arginine decarboxylase and agmatine iminohydrolase are missing in gene models.
